Regulation of miRNA biogenesis as an integrated component of growth factor signaling
Regulation of miRNA biogenesis as an integrated component of growth factor signaling. Matthew T. Blahna, et al. Curr Opin Cell Biol. ;25(2):233-240. PMC4429755, F1

miRNA begins as a long primary transcript (pri-miRNA) with a structure resembling mRNA. Pri-miRNAs contain a 5′ cap (m7-G) and a polyA tail at the 3′ end (AAAA). Pri-miRNA undergoes two sequential processing steps. First, the Drosha microprocessor complex which is composed of Drosha, DGCR8 and DEAD-Box RNA helicases (p68 or p72) cleaves pri-miRNA to generate precursor miRNA (pre-miRNA). Following cleavage by the Drosha microprocessor, the resulting pre-miRNA precursor maintains a stereotypical stem-loop structure. Following the export of pre-miRNA from the nucleus by exportin 5 (EXP5), Dicer processes the pre-miRNA into double stranded mature miRNA. Mature miRNA will be loaded into Argonaute proteins (Ago), which separates mature miRNA into two single stranded miRNAs. (B) Future miRNAs adopt a stereotypical stem-loop structure within the pri-miRNA sequence (shown here for miR-145). The mature sequence is encoded on one side of the loop and the degraded * strand on the other. More recent nomenclature has moved to calling each strand 5p and 3p according to which side of the strand they occupy. Here, the dotted lines indicate the site of future cleavage by Dicer and Drosha.

Text mining of the figure suggests these Homo sapiens genes: DROSHA, DGCR8, GAA
Text mining of the figure suggests these Mus musculus genes: Drosha, Dgcr8, T2, Gaa
